ZNF507
Organism: Homo sapiens
Identifier: Q8TCN5
Protein name: Zinc finger protein 507

Regulation collected from pathway and interaction resources:
AR (Androgen receptor) regulates transcription of ZNF507 [HTRIdb; PMID 20610535]
GATA3 (Trans-acting T-cell-specific transcription factor GATA-3) induces transcription of ZNF507 [DoRothEA-A, HTRI, HTRIdb, PAZAR, DoRothEA confidence A; PMID 19559773]

Intercellular roles and location: intracellular